VEGFR2 mediated cell proliferation

Organism: Homo sapiens
Source: Reactome R-HSA-5218921

VEGFR2 stimulates ERK not via GRB2-SOS-RAS, but via pY1175-dependent phosphorylation of PLC gamma and subsequent activation of PKCs. PKC plays an important mediatory role in the proliferative Ras/Raf/MEK/ERK pathway. PKC alpha can intersect the Ras/Raf/MEK/ERK cascade at the level of Ras (Clark et al. 2004) or downstream of Ras through direct phosphorylation of Raf (Kolch et al. 1993). VEGF stimulation leads to Ras activation in a Ras-guanine nucleotide exchange factor (GEF) independent mechanism. It rather relies on modulating the regulation of Ras-GTPase activating protein (GAP) than regulation of Ras-GEFS (Wu et al. 2003).
PMID: 22762016, 22866201, 14670956, 22180219, 12776187, 8321321

Parent pathway: VEGFA-VEGFR2 Pathway

Steps in order:

1. p-6Y-VEGFR2 binds PLCG1
Equation: PLCG1 [cytosol] + VEGFA dimer:p-6Y-VEGFR2 dimer [plasma membrane] -> VEGFA dimer:p-6Y-VEGFR2 dimer:PLCG1 [plasma membrane]
Phospholipase C-gamma 1 (PLCG1) plays a pivotal role in angiogenesis and VEGFR2 signal transduction. VEGFR2-mediated activation of PLCG1 in certain endothelial cellular backgrounds is suggested to stimulate cell proliferation and in other endothelial cells to stimulate differentiation and tubulogenesis (Rahimi 2006). Phosphorylated tyrosine 1175 of VEGFR2 provides the binding site for PLCG1, SHC-transforming protein 2 (SHC2/SCK) and SH2 domain-containing adapter protein B (SHB) (Takahashi et al. 2001). Binding of PLCG1 activates protein kinase C (PKC) and this in-turn stimulates mitogen-activated protein (MAP) kinase (MAPK)-dependent pathway and cell proliferation (McLaughlin & Vries 2001).
Where:
  VEGFA dimer:p-6Y-VEGFR2 dimer = complex of p-6Y-VEGFR2 dimer, VEGFA-165 dimer
  p-6Y-VEGFR2 dimer = complex of 2 p-Y951,Y1054,Y1059,Y1175,Y1214-KDR
  p-Y951,Y1054,Y1059,Y1175,Y1214-KDR: with O4'-phospho-L-tyrosine at 1214, O4'-phospho-L-tyrosine at 1054, O4'-phospho-L-tyrosine at 1059, O4'-phospho-L-tyrosine at 1175, O4'-phospho-L-tyrosine at 951, O4'-phospho-L-tyrosine at 801
  VEGFA-165 dimer = complex of 2 VEGFA-165
  VEGFA dimer:p-6Y-VEGFR2 dimer:PLCG1 = complex of PLCG1, VEGFA dimer:p-6Y-VEGFR2 dimer
PMID: 11744703, 11600407, 16713597, 9096335, 11387210
Follows, from another pathway: VEGFR2 autophosphorylates (in VEGFA-VEGFR2 Pathway)
Leads to: step 2

2. SFKs phosphorylate PLCG1
Equation: VEGFA dimer:p-6Y-VEGFR2 dimer:PLCG1 [plasma membrane] + 4 ATP [cytosol] -> 4 ADP [cytosol] + VEGFA dimer:p-6Y-VEGFR2 dimer:p-4Y-PLCG1 [plasma membrane]
Catalyst: SRC-1 [cytosol], protein tyrosine kinase activity (active unit: p-Y419-SRC(2-536) {O4'-phospho-L-tyrosine at 419}) (EC 2.7.10.2)
Activation of VEGFR2 has been shown to lead to direct binding and phosphorylation of PLC-gamma 1 (McLaughlin & Vries 2001). PLCG1 is tyrosine phosphorylated directly by VEGFR2 or through the Src kinases on four tyrosine residues, enhancing the activity of PLCG1.
Where:
  VEGFA dimer:p-6Y-VEGFR2 dimer:p-4Y-PLCG1 = complex of VEGFA dimer:p-6Y-VEGFR2 dimer, p-PLCG1
  p-PLCG1: with O4'-phospho-L-tyrosine at 472, O4'-phospho-L-tyrosine at 771, O4'-phospho-L-tyrosine at 783, O4'-phospho-L-tyrosine at 1253
PMID: 15879121, 11600407, 20807769
Leads to: step 3

3. PLCG1 disassociates from VEGFR2 and translocate to PM
Equation: VEGFA dimer:p-6Y-VEGFR2 dimer:p-4Y-PLCG1 -> VEGFA dimer:p-6Y-VEGFR2 dimer + p-PLCG1
Takes place in: plasma membrane
Following tyrosine phosphorylation and activation, PLCG1 dissociates from the VEGFR2 receptor and associates with its substrate phosphatidylinositol (4,5)-bisphosphate (PIP2) in the plasma membrane. PLCG1 hydrolyses PIP2 resulting in the generation of diacylglycerol (DAG) and inositol 1,4,5-trisphosphate (IP3). DAG is an activator of PKC which leads to subsequent activation of MAP kinase, resulting in increased endothelial cell proliferation. IP3 acts upon receptors in the endoplasmic reticulum causing release of intracellular calcium. Elevation of cytosolic Ca2+ stimulates eNOS to produce nitric oxide (NO) causing vascular dilation. Entry of extracellular calcium through specific channels is important for the activation of certain proteins (Takahashi et al. 2001, Takahashi et al. 1999, Xia et al. 1996).
PMID: 10327068, 11600407, 11387210, 8903320
Leads to: step 4

4. Active PLCG1 hydrolyses PIP2
Equation: PIP2 [plasma membrane] + H2O [cytosol] -> DAG [plasma membrane] + IP3 [cytosol] + H+ [cytosol]
Catalyst: p-PLCG1 [plasma membrane], phosphatidylinositol-4,5-bisphosphate phospholipase C activity (EC 3.1.4.11)
Inositol 1,4,5-triphosphate (IP3) is a second messenger produced by phospholipase C (PLC) metabolism of phosphoinositol 4,5-bisphosphate (PIP2) (Canossa et al. 2001).
Where:
  PIP2 = 1-phosphatidyl-1D-myo-inositol 4,5-bisphosphate(5-)
  DAG = 1,2-diacyl-sn-glycerol
  IP3 = 1D-myo-inositol 1,4,5-trisphosphate(6-)
Follows, from another pathway: PI3K phosphorylates PIP2 to PIP3 (in Role of phospholipids in phagocytosis); Release of PLCG from FCGR (in Role of phospholipids in phagocytosis); Active PLC-gamma1 dissociates from EGFR (in EGFR interacts with phospholipase C-gamma); p-4Y-PLCG1 dissociates from activated FGFR1 (in Phospholipase C-mediated cascade: FGFR1); p-4Y-PLCG1 dissociates from activated FGFR2 (in Phospholipase C-mediated cascade; FGFR2); p-4Y-PLCG1 dissociates from activated FGFR3 (in Phospholipase C-mediated cascade; FGFR3); p-4Y-PLCG1 dissociates from activated FGFR4 (in Phospholipase C-mediated cascade; FGFR4); Active PLCG1 dissociates from TrkA receptor (in PLC-gamma1 signalling)
Leads to: step 6, step 10, step 5
Leads on, in another pathway, to: I(1,4,5)P3 transports from the cytosol to the nucleus (in IP3 and IP4 transport between cytosol and nucleus); I(1,4,5)P3 is dephosphorylated to I(1,4)P2 by INPP5A/B at the plasma membrane (in Synthesis of IP2, IP, and Ins in the cytosol); DAG stimulates protein kinase C-delta (in Role of phospholipids in phagocytosis); I(1,4,5)P3 is dephosphorylated to I(1,4)P2 by INPP5(4) in the cytosol (in Synthesis of IP2, IP, and Ins in the cytosol); Binding of IP3 to IP3 receptor (in Effects of PIP2 hydrolysis); I(1,4,5)P3 is phosphorylated to I(1,3,4,5)P4 by ITPKA/B/C in the cytosol (in Synthesis of IP3 and IP4 in the cytosol)

5. IP3 binds to the IP3 receptor, opening the endoplasmic reticulum Ca2+ channel
Equation: 4 IP3 [cytosol] + ITPR tetramers [endoplasmic reticulum membrane] -> ITPR:I(1,4,5)P3 tetramer [endoplasmic reticulum membrane]
Catalyst: ITPR tetramers [endoplasmic reticulum membrane], ligand-gated calcium channel activity
The IP3 receptor (IP3R) is an IP3-gated calcium channel. It is a large, homotetrameric protein, similar to other calcium channel proteins such as ryanodine. The four subunits form a 'four-leafed clover' structure arranged around the central calcium channel. Binding of ligands such as IP3 results in conformational changes in the receptor's structure that leads to channel opening.
Where:
  ITPR tetramers = any of ITPR1 tetramer, ITPR2 tetramer, ITPR3 tetramer
  ITPR1 tetramer = complex of 4 ITPR1
  ITPR2 tetramer = complex of 4 ITPR2
  ITPR3 tetramer = complex of 4 ITPR3
  ITPR:I(1,4,5)P3 tetramer = complex of 4 IP3, ITPR tetramers
Follows, from another pathway: PLC gamma 2-mediated PIP2 hydrolysis (in GPVI-mediated activation cascade); PLC-gamma1 hydrolyses PIP2 (in FCGR3A-mediated IL10 synthesis); BLNK (SLP-65) Signalosome hydrolyzes phosphatidyinositol bisphosphate forming diacylglycerol and inositol-1,4,5-trisphosphate (in Antigen activates B Cell Receptor (BCR) leading to generation of second messengers); PI(4,5)P2 is hydrolysed to I(1,4,5)P3 and DAG by cytosolic PLC[2] at the plasma membrane (in Synthesis of IP3 and IP4 in the cytosol); PI(4,5)P2 is hydrolysed to I(1,4,5)P3 and DAG by tethered PLC[1] at the plasma membrane (in Synthesis of IP3 and IP4 in the cytosol); PL(C)D4:3xCa2+ hydrolse PI(4,5)P2 to I(1,4,5)P3 and DAG at the ER membrane (in Synthesis of IP3 and IP4 in the cytosol); I(1,3,4,5)P4 is dephosphorylated to I(1,4,5)P3 by PTEN in the cytosol (in Synthesis of IP3 and IP4 in the cytosol); I(1,4,5)P3 transports from the ER lumen to the cytosol (in IPs transport between ER lumen and cytosol); Activated Phospholipase C beta-1 hydrolyzes 1-Phosphatidyl-D-myo-inositol 4,5-bisphosphate (in Acetylcholine regulates insulin secretion); PIP2 hydrolysis (in PLC beta mediated events); PLC beta-mediated PIP2 hydrolysis (in G beta:gamma signalling through PLC beta)
Leads to: step 6
Leads on, in another pathway, to: Decreasing cGMP concentration promotes intracellular Ca2+ release in response to WNT (in Ca2+ pathway)

6. IP3R:I(1,4,5)P3 tetramer transports Ca2+ from ER lumen to cytosol
Equation: Ca2+ [endoplasmic reticulum lumen] -> Ca2+ [cytosol]
Catalyst: ITPR:I(1,4,5)P3 tetramer [endoplasmic reticulum membrane], ligand-gated calcium channel activity (active unit: ITPR tetramers)
Activators (+): IP3 [cytosol]
Inhibited by: AHCYL1:NAD+:ITPR1:I(1,4,5)P3 tetramer [endoplasmic reticulum membrane] (active unit: AHCYL1:NAD+)
IP3 promotes the release of intracellular calcium.
Where:
  AHCYL1:NAD+:ITPR1:I(1,4,5)P3 tetramer = complex of ITPR:I(1,4,5)P3 tetramer, AHCYL1:NAD+
  AHCYL1:NAD+ = complex of AHCYL1, NAD
Leads to: step 10, step 7
Leads on, in another pathway, to: Exocytosis of Insulin (in Regulation of insulin secretion); Protein Kinase C beta (PKC-beta, PRKCB) is activated (in Activation of NF-kappaB in B cells); STIM1 oligomerizes (in Antigen activates B Cell Receptor (BCR) leading to generation of second messengers); Ca-dependent events

7. Calcium binds calmodulin
Equation: 4 Ca2+ + CALM1 -> CALM1:4xCa2+
Takes place in: cytosol
Upon increase in calcium concentration, calmodulin (CaM) is activated by binding to four calcium ions (Crouch and Klee 1980).
Where:
  CALM1:4xCa2+ = complex of 4 Ca2+, CALM1
PMID: 7407067
Follows, from another pathway: Transport of Ca++ from platelet dense tubular system to cytoplasm (in Elevation of cytosolic Ca2+ levels); Calcium influx via CRAC (in Elevation of cytosolic Ca2+ levels); Calcium Influx via TRPC1 (in Antigen activates B Cell Receptor (BCR) leading to generation of second messengers); PIEZO1 trimer passively transports cations across the plasma membrane according to their electrochemical gradients (in High laminar flow shear stress activates signaling by PIEZO1 and PECAM1:CDH5:KDR in endothelial cells); TRPV4 tetramer:CALM1:Ca2+ transports calcium ions (Ca2+) from the extracellular region to the cytosol (in High laminar flow shear stress activates signaling by PIEZO1 and PECAM1:CDH5:KDR in endothelial cells)
Leads on, in another pathway, to: Activation of Calcineurin (in FCERI mediated Ca+2 mobilization); Calmodulin binds CAMK4 (in CREB1 phosphorylation through the activation of CaMKII/CaMKK/CaMKIV cascasde); TRPV4 tetramer binds CALM1:Ca2+ (calmodulin:Ca2+) (in High laminar flow shear stress activates signaling by PIEZO1 and PECAM1:CDH5:KDR in endothelial cells); Calcineurin binds NFATC1,2,3 (in Calcineurin activates NFAT); Activated calmodulin binds ADCY1,ADCY8 (in CREB1 phosphorylation through the activation of Adenylate Cyclase); MYLK (MLCK) Active Calmodulin Binding (in Smooth Muscle Contraction); eNOS:Caveolin-1 complex binds to CaM (in eNOS activation); Calmodulin activates Cam-PDE 1 (in Cam-PDE 1 activation); CaMKII binds activated calmodulin (in Long-term potentiation); GRK2 binds CALM1:4Ca2+ (in Calmodulin induced events); Activation of RasGRF (in Ras activation upon Ca2+ influx through NMDA receptor); Inactive catalytic PP2B is activated by the binding of calmodulin (in DARPP-32 events)

8. PDK1 phosphorylates PKC
Equation: PKCA,PKCB,PKCD,PKCZ + ATP -> p-PKCA,p-PKCB,p-PKCZ,p-PKCD + ADP
Takes place in: cytosol
Catalyst: PDPK1 [plasma membrane], protein serine/threonine kinase activity (EC 2.7.11.-)
Protein kinase C (PKC) activation enhances angiogenesis by participating in the intracellular signaling of vascular endothelial growth factor (VEGF) in endothelial cells. VEGF can activate several PKC isoforms including alpha, beta, delta and zeta isoforms. Their activation is preceded by the activation of PLC gamma (Suzuma et al. 2002, Xia et al. 1996, Takahashi et al. 1999, Wellner et al. 1999). Before Protein kinase C (PKC) is competent to respond to second messengers it must first be phosphorylated at three conserved positions: the activation loop and two positions at the carboxyl terminus of the protein (Dutil et al. 1998). The phosphorylation of the activation loop appears to occur first and is mediated by phosphoinositide dependent protein kinases (PDKs). PDK1 phosphorylates PKCs at a critical Thr (T) residue in the activation loop, a requirement for PKC to gain catalytic competency (Toker 2003).
Where:
  PKCA,PKCB,PKCD,PKCZ = any of PRKCA, PRKCB, PRKCZ, PRKCD
  p-PKCA,p-PKCB,p-PKCZ,p-PKCD = any of p-T410-PRKCZ, p-T497-PRKCA, p-T500-PRKCB, p-T507-PRKCD
  p-T410-PRKCZ: with O-phospho-L-threonine at 410
  p-T497-PRKCA: with O-phospho-L-threonine at 497
  p-T500-PRKCB: with O-phospho-L-threonine at 500
  p-T507-PRKCD: with O-phospho-L-threonine at 507
PMID: 9888881, 11805327, 10327068, 9889098, 12840507, 8903320
Leads to: step 9

9. PKC autophosphorylates
Equation: p-PKCA,p-PKCB,p-PKCZ,p-PKCD + 2 ATP -> 2 ADP + p-PKC
Takes place in: cytosol
Catalyst: p-PKCA,p-PKCB,p-PKCZ,p-PKCD, diacylglycerol-dependent serine/threonine kinase activity (EC 2.7.11.13)
After phosphorylation by PDK1, PKC undergoes autophosphorylation at two sites important for PKC activity, one in the turn motif (Thr-642 in PKCB) and the second in the hydrophobic phosphorylation motif (Ser-661 in PKCB). These phosphorylations render the enzyme catalytically competent but still inactive; diacylglycerol (DAG) and calcium are required for full activation.
Where:
  p-PKC = any of p-T410,T563-PRKCZ, p-T500,T642,S661-PRKCB, p-T507,S645,S664-PRKCD, p-T497,T638,S657-PRKCA
  p-T410,T563-PRKCZ: with O-phospho-L-threonine at 410, O-phospho-L-threonine at 560
  p-T500,T642,S661-PRKCB: with O-phospho-L-threonine at 500, O-phospho-L-serine at 661, O-phospho-L-threonine at 642
  p-T507,S645,S664-PRKCD: with O-phospho-L-threonine at 507, O-phospho-L-serine at 645, O-phospho-L-serine at 664
  p-T497,T638,S657-PRKCA: with O-phospho-L-threonine at 497, O-phospho-L-threonine at 638, O-phospho-L-serine at 657
PMID: 9218480, 10421574
Leads to: step 10
Leads on, in another pathway, to: DAG and Ca+2 bind to PKC and tether it to membrane (in Depolymerization of the Nuclear Lamina)

10. DAG and Ca+2 bind to PKC and tether it to membrane
Equation: Ca2+ [cytosol] + DAGs [plasma membrane] + p-PKC [cytosol] -> DAG:active PKC:Ca+2 [plasma membrane]
PKC contains a N-terminal C2 like domain, a pseudosubstrate (PS), DAG binding (C1) domain and a C-terminal kinase domain. The PS sequence resembles an ideal substrate with the exception that it contains an alanine residue instead of a substrate serine residue. It is bound to the kinase domain in the resting state. As a result, PKC is maintained in a closed inactive state, inaccessible to cellular substrates. On stimulation of receptors there is an increase in intracellular calcium and diacylglycerol (DAG) levels which leads to the activation of PKC and its translocation from the cytosol to the plasma membrane. PKCs tether to the plasma membrane through DAG binding to the C1 domain. This confers a high-affinity interaction between PKC and the membrane, leading to a massive conformational change that releases the PS domain from the catalytic site, the system becomes both competent and accessible (Colon-Gonzalez & Kazanietz 2006).
Where:
  DAGs = diglyceride
  DAG:active PKC:Ca+2 = complex of Ca2+, DAGs, p-PKC
PMID: 16861033
Leads to: step 11

11. PKC phosphorylates sphingosine kinase 1
Equation: SPHK1 + ATP -> ADP + p-S225-SPHK1
Takes place in: cytosol
Catalyst: DAG:active PKC:Ca+2 [plasma membrane], calcium,diacylglycerol-dependent serine/threonine kinase activity (active unit: p-PKC) (EC 2.7.11.13)
VEGF mediated activation of ERK1/2 depends on the activity of PKC. Sphingosine kinase 1 (SPHK1) has been identified as the connecting link between PKC and Ras activation. Activated SPHK1 does not activate Ras-GEF directly but rather modulates Ras-GAP activity to favour Ras activation. VEGF-mediated stimulation of SPHK1 results from the direct phosphorylation of SPHK1 by PKC (Shu et al. 2002). S225 in SPHK1 may be the target site of phosphorylation (Piston et al. 2003).
Where:
  p-S225-SPHK1: with O-phospho-L-serine at 225
PMID: 14532121, 12391145
Leads to: step 12
Leads on, in another pathway, to: SPHK1 binds PKR (in PKR-mediated signaling)

12. p-SPHK1 phosphorylates sphingosine to sphingosine 1-phosphate
Equation: ATP [cytosol] + RASA1:p21 RAS:GTP:SPG [plasma membrane] -> ADP [cytosol] + S1P [plasma membrane] + RASA1 [cytosol] + p21 RAS:GTP [plasma membrane]
Catalyst: p-S225-SPHK1 [cytosol], sphingosine kinase activity (EC 2.7.1.91)
Membrane-bound sphingosine (SPG) in cells attenuates basal Ras activity by stimulating the activity of Ras GTPase-activating proteins (RasGAPs). Upon its phosphorylation by SPHK1, SPG is converted to sphingosine 1-phosphate (S1P) which then displaces from GAP downregulating RASA1 (p120GAP) activity and thereby induces Ras-GTP accumulation. This overall increases the level of activated Ras-GTP leading to activation of the ERK/mitogen-activated protein kinase (MAPK) pathway and cell division (Shu et al. 2002, Wu et al. 2003, Spiegel & Milstien 2006).
Where:
  RASA1:p21 RAS:GTP:SPG = complex of SPG, RASA1, p21 RAS:GTP
  SPG = sphingoid base(1+)
  p21 RAS:GTP = complex of GTP, mature p21 RAS
  mature p21 RAS = any of S-Farn-Me-PalmS KRAS4A, S-Farn-Me PalmS NRAS, S-Farn-Me-2xPalmS HRAS, S-Farn-Me KRAS4B
  S-Farn-Me-PalmS KRAS4A: with S-farnesyl-L-cysteine methyl ester at 186, S-palmitoyl-L-cysteine at 180
  S-Farn-Me PalmS NRAS: with S-farnesyl-L-cysteine methyl ester at 186, S-palmitoyl-L-cysteine at 181
  S-Farn-Me-2xPalmS HRAS: with S-farnesyl-L-cysteine methyl ester at 186, S-palmitoyl-L-cysteine at 181, S-palmitoyl-L-cysteine at 184
  S-Farn-Me KRAS4B: with S-farnesyl-L-cysteine methyl ester at 185
  S1P = sphingosine 1-phosphate(1-)
PMID: 12728273, 12776187, 10802064, 12391145

Participating genes (19): AHCYL1, CALM1, HRAS, ITPR1, ITPR2, ITPR3, KDR, KRAS, NRAS, PDPK1, PLCG1, PRKCA, PRKCB, PRKCD, PRKCZ, RASA1, SPHK1, SRC, VEGFA